Automatic matches of the figure's words to Homo sapiens gene names (unchecked): HMOX2

Caption: T. cruzi evades the microbicidal action of the macrophage by escaping from the phagolysosome into the cytoplasm, and by using enzymes that detoxify oxygen and nitrogen reactive species. The parasite enters the cell and escapes from the normal phagolysosome pathway, before its differentiation, and replication (Left). On the (Right), the peroxidases used by the parasite to inactivate different components of the oxidative burst imposed by activated macrophage are represented. TcCPX, T. cruzi cytosolic tryparedoxin peroxidases; TcMPX, T. cruzi mitochondrial tryparedoxin peroxidases; TcAPX, T. cruzi ascorbate-dependent haemoperoxidase; TcGPXI, T. cruzi glutathione peroxidases I; TcGPXII, T. cruzi glutathione peroxidases II.
Paper: The Unsolved Jigsaw Puzzle of the Immune Response in Chagas Disease. Gonzalo R. Acevedo, et al. Front Immunol. 2018;9:1929. PMC6117404, F2
Pathway figure: The Unsolved Jigsaw Puzzle of the Immune Response in Chagas Disease
